A human gene variant entry

Variations:
mutations; OmimVar: 182282

Networks:
Spliceosome (nt06547)

Diseases:
Cerebrocostomandibular syndrome (H01843)

This variant is SNRPB mutation.
KEGG variant 6628v1, Homo sapiens
Type: Loss of function
Gene: SNRPB  small nuclear ribonucleoprotein polypeptides B and B1

References:
Lynch DC et al. Disrupted auto-regulation of the spliceosomal gene SNRPB causes cerebro-costo-mandibular syndrome. Nat Commun 5:4483 (2014) PMID:25047197
